IL9 (interleukin 9)
Signalling relations curated in SPIKE. Organism: Homo sapiens.

Interacts with: IL2RG [PMID 7718508]; IL9R [PMID 1376929]